MNXR95336: Acyl-CoA: diacylglycerol acyltransferase (18:3(5Z,9Z,12Z))

Reaction: 1,2-Diacyl-sn-glycerol (1-octadecanoyl,2-(9Z)-octadecenoyl, 18:0/18:1(9Z)) + Pinolenyl-coa = Triacylglycerol (18:0/18:1(9Z)/18:3(5Z,9Z,12Z)) + CoA
Not balanced or not checked.

The same reaction in each source database:
- BiGG ACOADAGAT1801819Z1835Z9Z12Z (Acyl-CoA: diacylglycerol acyltransferase (18:3(5Z,9Z,12Z))): Coenzyme A + Triacylglycerol (18:0/18:1(9Z)/18:3(5Z,9Z,12Z)) = 1,2-Diacyl-sn-glycerol (1-octadecanoyl,2-(9Z)-octadecenoyl, 18:0/18:1(9Z)) + Pinolenyl-coa
- ModelSEED rxn34815 (acyl-CoA: diacylglycerol acyltransferase (18:3(5Z,9Z,12Z)); R_ACOADAGAT1801819Z1835Z9Z12Z): 1,2-Diacyl-sn-glycerol (1-octadecanoyl,2-(9Z)-octadecenoyl, 18:0/18:1(9Z)) + pinolenyl-coa = CoA + Triacylglycerol (18:0/18:1(9Z)/18:3(5Z,9Z,12Z))
